Subunit: PDZD11
Organism: Homo sapiens

Complexes listed under this subunit:
PDZD11-nectin3 complex: PDZD11, NECTIN3 [CORUM; PMID 27044745]